# Glycerophospholipid metabolism (pae00564) (part 1 of 2)

Organism: Pseudomonas aeruginosa PAO1
Source: PAMDB

## Metabolites
1-Acyl-sn-glycero-3-phosphoethanolamine (N-C14:1); 1-Acyl-sn-glycero-3-phosphoethanolamine (N-C16:1); 1-Acyl-sn-glycero-3-phosphoglycerol (N-C14:1); 1-Acyl-sn-glycero-3-phosphoglycerol (N-C16:1); 1-Acyl-sn-glycero-3-phosphoglycerol (N-C18:1); 2-Acyl-sn-glycero-3-phosphoethanolamine (N-C14:1); 2-Acyl-sn-glycero-3-phosphoethanolamine (N-C16:1); 2-Acyl-sn-glycero-3-phosphoethanolamine (N-C18:1); 2-Acyl-sn-glycero-3-phosphoglycerol (N-C14:1); 2-Acyl-sn-glycero-3-phosphoglycerol (N-C16:1); 2-Acyl-sn-glycero-3-phosphoglycerol (N-C18:1); 2-Acylglycerophosphocholine; ADP; Acetaldehyde; Adenosine triphosphate; Ammonia; CDP-1,2-Dioctadecanoylglycerol; CDP-DG(10:0/10:0); CDP-DG(10:0/12:0); CDP-DG(10:0/14:0); CDP-DG(10:0/15:0); CDP-DG(10:0/16:0); CDP-DG(10:0/16:1(9Z)); CDP-DG(10:0/18:0); CDP-DG(10:0/18:1(9Z)); CDP-DG(10:0/19:1(9Z)); CDP-DG(12:0/10:0); CDP-DG(12:0/14:0); CDP-DG(12:0/15:0); CDP-DG(12:0/16:0); CDP-DG(12:0/16:1(9Z)); CDP-DG(12:0/18:0); CDP-DG(12:0/18:1(9Z)); CDP-DG(12:0/19:1(9Z)); CDP-DG(14:0/10:0); CDP-DG(14:0/12:0); CDP-DG(14:0/15:0); CDP-DG(14:0/16:0); CDP-DG(14:0/16:1(9Z)); CDP-DG(14:0/18:0); CDP-DG(14:0/18:1(9Z)); CDP-DG(14:0/19:1(9Z)); CDP-DG(15:0/10:0); CDP-DG(15:0/12:0); CDP-DG(15:0/14:0); CDP-DG(15:0/15:0); CDP-DG(15:0/16:0); CDP-DG(15:0/16:1(9Z)); CDP-DG(15:0/18:0); CDP-DG(15:0/18:1(9Z)); CDP-DG(15:0/19:1(9Z)); CDP-DG(16:0/10:0); CDP-DG(16:0/12:0); CDP-DG(16:0/14:0); CDP-DG(16:0/15:0); CDP-DG(16:0/16:0); CDP-DG(16:0/16:1(9Z)); CDP-DG(16:0/18:0); CDP-DG(16:0/18:1(11Z)); CDP-DG(16:0/18:1(9Z)); CDP-DG(16:0/19:1(9Z)); CDP-DG(16:1(9Z)/10:0); CDP-DG(16:1(9Z)/12:0); CDP-DG(16:1(9Z)/14:0); CDP-DG(16:1(9Z)/15:0); CDP-DG(16:1(9Z)/16:0); CDP-DG(16:1(9Z)/18:0); CDP-DG(16:1(9Z)/18:1(9Z)); CDP-DG(16:1(9Z)/19:1(9Z)); CDP-DG(18:0/10:0); CDP-DG(18:0/12:0); CDP-DG(18:0/14:0); CDP-DG(18:0/15:0); CDP-DG(18:0/16:0); CDP-DG(18:0/16:1(9Z)); CDP-DG(18:0/18:0); CDP-DG(18:0/18:1(11Z)); CDP-DG(18:0/18:1(9Z)); CDP-DG(18:0/19:1(9Z)); CDP-DG(18:1(11Z)/16:0); CDP-DG(18:1(11Z)/18:0); CDP-DG(18:1(11Z)/18:1(11Z)); CDP-DG(18:1(11Z)/18:1(9Z)); CDP-DG(18:1(11Z)/22:6(4Z,7Z,10Z,13Z,16Z,19Z)); CDP-DG(18:1(9Z)/10:0); CDP-DG(18:1(9Z)/12:0); CDP-DG(18:1(9Z)/14:0); CDP-DG(18:1(9Z)/15:0); CDP-DG(18:1(9Z)/16:0); CDP-DG(18:1(9Z)/16:1(9Z)); CDP-DG(18:1(9Z)/18:0); CDP-DG(18:1(9Z)/18:1(11Z)); CDP-DG(18:1(9Z)/18:1(9Z)); CDP-DG(18:1(9Z)/19:1(9Z)); CDP-DG(19:1(9Z)/10:0); CDP-DG(19:1(9Z)/12:0); CDP-DG(19:1(9Z)/14:0); CDP-DG(19:1(9Z)/15:0); CDP-DG(19:1(9Z)/16:0); CDP-DG(19:1(9Z)/16:1(9Z)); CDP-DG(19:1(9Z)/18:0); CDP-DG(19:1(9Z)/18:1(9Z)); CDP-DG(19:1(9Z)/19:1(9Z)); CL(14:0/15:0cyclo/14:0/17:0cycw7c); CL(14:0/15:0cyclo/17:0cycw7c/14:0); CL(14:0/16:0/14:0/16:0); CL(14:0/16:0/14:0/16:1(9Z)); CL(14:0/16:0/14:0/18:1(9Z)); CL(14:0/16:0/14:0/19:0cycv8c); CL(14:0/16:0/16:1(9Z)/14:0); CL(14:0/16:0/18:1(9Z)/14:0); CL(14:0/16:0/19:0cycv8c/14:0); CL(14:0/16:1(9Z)/14:0/16:1(9Z)); CL(14:0/16:1(9Z)/14:0/18:1(9Z)); CL(14:0/16:1(9Z)/14:0/19:0cycv8c); CL(14:0/16:1(9Z)/18:1(9Z)/14:0); CL(14:0/16:1(9Z)/19:0cycv8c/14:0); CL(14:0/18:1(9Z)/14:0/14:0); CL(14:0/18:1(9Z)/14:0/17:0cycw7c); CL(14:0/18:1(9Z)/14:0/18:1(9Z)); CL(14:0/18:1(9Z)/14:0/19:0cycv8c); CL(14:0/18:1(9Z)/17:0cycw7c/14:0); CL(14:0/18:1(9Z)/19:0cycv8c/14:0); CL(14:0/19:0cycv8c/14:0/17:0cycw7c); CL(14:0/19:0cycv8c/14:0/19:0cycv8c); CL(14:0/19:0cycv8c/17:0cycw7c/14:0); CL(15:0cyclo/14:0/14:0/17:0cycw7c); CL(15:0cyclo/14:0/16:1(9Z)/16:1(9Z)); CL(15:0cyclo/14:0/17:0cycw7c/14:0); CL(15:0cyclo/14:0/17:0cycw7c/17:0cycw7c); CL(15:0cyclo/14:0/18:1(9Z)/18:1(9Z)); CL(15:0cyclo/14:0/19:0cycv8c/19:0cycv8c); CL(15:0cyclo/15:0cyclo/14:0/16:0); CL(15:0cyclo/15:0cyclo/14:0/16:1(9Z)); CL(15:0cyclo/15:0cyclo/14:0/18:1(9Z)); CL(15:0cyclo/15:0cyclo/14:0/19:0cycv8c); CL(15:0cyclo/15:0cyclo/15:0cyclo/15:0cyclo); CL(15:0cyclo/15:0cyclo/15:0cyclo/18:1(9Z)); CL(15:0cyclo/15:0cyclo/15:0cyclo/19:0cycv8c); CL(15:0cyclo/15:0cyclo/16:0/14:0); CL(15:0cyclo/15:0cyclo/16:0/16:1(9Z)); CL(15:0cyclo/15:0cyclo/16:0/17:0cycw7c); CL(15:0cyclo/15:0cyclo/16:0/18:1(9Z)); CL(15:0cyclo/15:0cyclo/16:0/19:0cycv8c); CL(15:0cyclo/15:0cyclo/16:1(9Z)/14:0); CL(15:0cyclo/15:0cyclo/16:1(9Z)/16:0); CL(15:0cyclo/15:0cyclo/16:1(9Z)/16:1(9Z)); CL(15:0cyclo/15:0cyclo/16:1(9Z)/17:0cycw7c); CL(15:0cyclo/15:0cyclo/16:1(9Z)/18:1(9Z)); CL(15:0cyclo/15:0cyclo/16:1(9Z)/19:0cycv8c); CL(15:0cyclo/15:0cyclo/17:0cycw7c/16:0); CL(15:0cyclo/15:0cyclo/17:0cycw7c/16:1(9Z)); CL(15:0cyclo/15:0cyclo/17:0cycw7c/17:0cycw7c); CL(15:0cyclo/15:0cyclo/17:0cycw7c/18:1(9Z)); CL(15:0cyclo/15:0cyclo/17:0cycw7c/19:0cycv8c); CL(15:0cyclo/15:0cyclo/18:1(9Z)/14:0); CL(15:0cyclo/15:0cyclo/18:1(9Z)/15:0cyclo); CL(15:0cyclo/15:0cyclo/18:1(9Z)/16:0); CL(15:0cyclo/15:0cyclo/18:1(9Z)/16:1(9Z)); CL(15:0cyclo/15:0cyclo/18:1(9Z)/17:0cycw7c); CL(15:0cyclo/15:0cyclo/18:1(9Z)/18:1(9Z)); CL(15:0cyclo/15:0cyclo/18:1(9Z)/19:0cycv8c); CL(15:0cyclo/15:0cyclo/19:0cycv8c/14:0); CL(15:0cyclo/15:0cyclo/19:0cycv8c/15:0cyclo); CL(15:0cyclo/15:0cyclo/19:0cycv8c/16:0); CL(15:0cyclo/15:0cyclo/19:0cycv8c/16:1(9Z)); CL(15:0cyclo/15:0cyclo/19:0cycv8c/17:0cycw7c); CL(15:0cyclo/15:0cyclo/19:0cycv8c/18:1(9Z)); CL(15:0cyclo/15:0cyclo/19:0cycv8c/19:0cycv8c); CL(15:0cyclo/16:0/14:0/15:0cyclo); CL(15:0cyclo/16:0/15:0cyclo/14:0); CL(15:0cyclo/16:0/15:0cyclo/16:1(9Z)); CL(15:0cyclo/16:0/15:0cyclo/17:0cycw7c); CL(15:0cyclo/16:0/15:0cyclo/18:1(9Z)); CL(15:0cyclo/16:0/15:0cyclo/19:0cycv8c); CL(15:0cyclo/16:0/16:0/16:0); CL(15:0cyclo/16:0/16:0/16:1(9Z)); CL(15:0cyclo/16:0/16:0/17:0cycw7c); CL(15:0cyclo/16:0/16:0/18:1(9Z)); CL(15:0cyclo/16:0/16:0/19:0cycv8c); CL(15:0cyclo/16:0/16:1(9Z)/15:0cyclo); CL(15:0cyclo/16:0/16:1(9Z)/16:0); CL(15:0cyclo/16:0/16:1(9Z)/16:1(9Z)); CL(15:0cyclo/16:0/17:0cycw7c/15:0cyclo); CL(15:0cyclo/16:0/17:0cycw7c/16:0); CL(15:0cyclo/16:0/17:0cycw7c/17:0cycw7c); CL(15:0cyclo/16:0/18:1(9Z)/15:0cyclo); CL(15:0cyclo/16:0/18:1(9Z)/16:0); CL(15:0cyclo/16:0/18:1(9Z)/18:1(9Z)); CL(15:0cyclo/16:0/19:0cycv8c/15:0cyclo); CL(15:0cyclo/16:0/19:0cycv8c/16:0); CL(15:0cyclo/16:0/19:0cycv8c/19:0cycv8c); CL(15:0cyclo/16:1(9Z)/14:0/15:0cyclo); CL(15:0cyclo/16:1(9Z)/14:0/16:1(9Z)); CL(15:0cyclo/16:1(9Z)/15:0cyclo/14:0); CL(15:0cyclo/16:1(9Z)/15:0cyclo/16:1(9Z)); CL(15:0cyclo/16:1(9Z)/15:0cyclo/17:0cycw7c); CL(15:0cyclo/16:1(9Z)/15:0cyclo/18:1(9Z)); CL(15:0cyclo/16:1(9Z)/15:0cyclo/19:0cycv8c); CL(15:0cyclo/16:1(9Z)/16:0/16:0); CL(15:0cyclo/16:1(9Z)/16:0/16:1(9Z)); CL(15:0cyclo/16:1(9Z)/16:1(9Z)/14:0); CL(15:0cyclo/16:1(9Z)/16:1(9Z)/15:0cyclo); CL(15:0cyclo/16:1(9Z)/16:1(9Z)/16:0); CL(15:0cyclo/16:1(9Z)/16:1(9Z)/16:1(9Z)); CL(15:0cyclo/16:1(9Z)/16:1(9Z)/17:0cycw7c); CL(15:0cyclo/16:1(9Z)/16:1(9Z)/18:1(9Z)); CL(15:0cyclo/16:1(9Z)/16:1(9Z)/19:0cycv8c); CL(15:0cyclo/16:1(9Z)/17:0cycw7c/15:0cyclo); CL(15:0cyclo/16:1(9Z)/17:0cycw7c/16:1(9Z)); CL(15:0cyclo/16:1(9Z)/17:0cycw7c/17:0cycw7c); CL(15:0cyclo/16:1(9Z)/18:1(9Z)/15:0cyclo); CL(15:0cyclo/16:1(9Z)/18:1(9Z)/16:1(9Z)); CL(15:0cyclo/16:1(9Z)/18:1(9Z)/18:1(9Z)); CL(15:0cyclo/16:1(9Z)/19:0cycv8c/15:0cyclo); CL(15:0cyclo/16:1(9Z)/19:0cycv8c/16:1(9Z)); CL(15:0cyclo/16:1(9Z)/19:0cycv8c/19:0cycv8c); CL(15:0cyclo/17:0cycw7c/14:0/14:0); CL(15:0cyclo/17:0cycw7c/14:0/17:0cycw7c); CL(15:0cyclo/17:0cycw7c/15:0cyclo/17:0cycw7c); CL(15:0cyclo/17:0cycw7c/16:0/16:0); CL(15:0cyclo/17:0cycw7c/16:0/17:0cycw7c); CL(15:0cyclo/17:0cycw7c/16:1(9Z)/16:1(9Z)); CL(15:0cyclo/17:0cycw7c/16:1(9Z)/17:0cycw7c); CL(15:0cyclo/17:0cycw7c/17:0cycw7c/14:0); CL(15:0cyclo/17:0cycw7c/17:0cycw7c/15:0cyclo); CL(15:0cyclo/17:0cycw7c/17:0cycw7c/16:0); CL(15:0cyclo/17:0cycw7c/17:0cycw7c/16:1(9Z)); CL(15:0cyclo/17:0cycw7c/17:0cycw7c/17:0cycw7c); CL(15:0cyclo/17:0cycw7c/17:0cycw7c/18:1(9Z)); CL(15:0cyclo/17:0cycw7c/17:0cycw7c/19:0cycv8c); CL(15:0cyclo/17:0cycw7c/18:1(9Z)/17:0cycw7c); CL(15:0cyclo/17:0cycw7c/18:1(9Z)/18:1(9Z)); CL(15:0cyclo/17:0cycw7c/19:0cycv8c/17:0cycw7c); CL(15:0cyclo/18:1(9Z)/14:0/15:0cyclo); CL(15:0cyclo/18:1(9Z)/14:0/18:1(9Z)); CL(15:0cyclo/18:1(9Z)/15:0cyclo/14:0); CL(15:0cyclo/18:1(9Z)/15:0cyclo/17:0cycw7c); CL(15:0cyclo/18:1(9Z)/15:0cyclo/18:1(9Z)); CL(15:0cyclo/18:1(9Z)/15:0cyclo/19:0cycv8c); CL(15:0cyclo/18:1(9Z)/16:0/16:0); CL(15:0cyclo/18:1(9Z)/16:0/18:1(9Z)); CL(15:0cyclo/18:1(9Z)/16:1(9Z)/16:1(9Z)); CL(15:0cyclo/18:1(9Z)/16:1(9Z)/18:1(9Z)); CL(15:0cyclo/18:1(9Z)/17:0cycw7c/15:0cyclo); CL(15:0cyclo/18:1(9Z)/17:0cycw7c/17:0cycw7c); CL(15:0cyclo/18:1(9Z)/17:0cycw7c/18:1(9Z)); CL(15:0cyclo/18:1(9Z)/18:1(9Z)/14:0); CL(15:0cyclo/18:1(9Z)/18:1(9Z)/15:0cyclo); CL(15:0cyclo/18:1(9Z)/18:1(9Z)/16:0); CL(15:0cyclo/18:1(9Z)/18:1(9Z)/16:1(9Z)); CL(15:0cyclo/18:1(9Z)/18:1(9Z)/17:0cycw7c); CL(15:0cyclo/18:1(9Z)/18:1(9Z)/18:1(9Z)); CL(15:0cyclo/18:1(9Z)/18:1(9Z)/19:0cycv8c); CL(15:0cyclo/18:1(9Z)/19:0cycv8c/15:0cyclo); CL(15:0cyclo/18:1(9Z)/19:0cycv8c/18:1(9Z)); CL(15:0cyclo/18:1(9Z)/19:0cycv8c/19:0cycv8c); CL(15:0cyclo/19:0cycv8c/14:0/15:0cyclo); CL(15:0cyclo/19:0cycv8c/14:0/19:0cycv8c); CL(15:0cyclo/19:0cycv8c/15:0cyclo/14:0); CL(15:0cyclo/19:0cycv8c/15:0cyclo/17:0cycw7c); CL(15:0cyclo/19:0cycv8c/15:0cyclo/19:0cycv8c); CL(15:0cyclo/19:0cycv8c/16:0/16:0); CL(15:0cyclo/19:0cycv8c/16:0/19:0cycv8c); CL(15:0cyclo/19:0cycv8c/16:1(9Z)/16:1(9Z)); CL(15:0cyclo/19:0cycv8c/16:1(9Z)/19:0cycv8c); CL(15:0cyclo/19:0cycv8c/17:0cycw7c/15:0cyclo); CL(15:0cyclo/19:0cycv8c/17:0cycw7c/17:0cycw7c); CL(15:0cyclo/19:0cycv8c/18:1(9Z)/18:1(9Z)); CL(15:0cyclo/19:0cycv8c/18:1(9Z)/19:0cycv8c); CL(15:0cyclo/19:0cycv8c/19:0cycv8c/14:0); CL(15:0cyclo/19:0cycv8c/19:0cycv8c/15:0cyclo); CL(15:0cyclo/19:0cycv8c/19:0cycv8c/16:0); CL(15:0cyclo/19:0cycv8c/19:0cycv8c/16:1(9Z)); CL(15:0cyclo/19:0cycv8c/19:0cycv8c/18:1(9Z)); CL(15:0cyclo/19:0cycv8c/19:0cycv8c/19:0cycv8c); CL(16:0/14:0/14:0/16:0); CL(16:0/14:0/14:0/16:1(9Z)); CL(16:0/14:0/14:0/18:1(9Z)); CL(16:0/14:0/14:0/19:0cycv8c); CL(16:0/14:0/16:0/14:0); CL(16:0/14:0/16:1(9Z)/14:0); CL(16:0/14:0/16:1(9Z)/16:1(9Z)); CL(16:0/14:0/17:0cycw7c/17:0cycw7c); CL(16:0/14:0/18:1(9Z)/14:0); CL(16:0/14:0/18:1(9Z)/18:1(9Z)); CL(16:0/14:0/19:0cycv8c/14:0); CL(16:0/14:0/19:0cycv8c/19:0cycv8c); CL(16:0/15:0cyclo/14:0/15:0cyclo); CL(16:0/15:0cyclo/15:0cyclo/14:0); CL(16:0/15:0cyclo/15:0cyclo/16:1(9Z)); CL(16:0/15:0cyclo/15:0cyclo/17:0cycw7c); CL(16:0/15:0cyclo/15:0cyclo/18:1(9Z)); CL(16:0/15:0cyclo/15:0cyclo/19:0cycv8c); CL(16:0/15:0cyclo/16:0/16:0); CL(16:0/15:0cyclo/16:0/16:1(9Z)); CL(16:0/15:0cyclo/16:0/17:0cycw7c); CL(16:0/15:0cyclo/16:0/18:1(9Z)); CL(16:0/15:0cyclo/16:0/19:0cycv8c); CL(16:0/15:0cyclo/16:1(9Z)/15:0cyclo); CL(16:0/15:0cyclo/16:1(9Z)/16:0); CL(16:0/15:0cyclo/16:1(9Z)/16:1(9Z)); CL(16:0/15:0cyclo/17:0cycw7c/15:0cyclo); CL(16:0/15:0cyclo/17:0cycw7c/16:0); CL(16:0/15:0cyclo/17:0cycw7c/17:0cycw7c); CL(16:0/15:0cyclo/18:1(9Z)/15:0cyclo); CL(16:0/15:0cyclo/18:1(9Z)/16:0); CL(16:0/15:0cyclo/18:1(9Z)/18:1(9Z)); CL(16:0/15:0cyclo/19:0cycv8c/15:0cyclo); CL(16:0/15:0cyclo/19:0cycv8c/16:0); CL(16:0/15:0cyclo/19:0cycv8c/19:0cycv8c); CL(16:0/16:0/14:0/14:0); CL(16:0/16:0/14:0/16:1(9Z)); CL(16:0/16:0/14:0/17:0cycw7c); CL(16:0/16:0/14:0/18:1(9Z)); CL(16:0/16:0/14:0/19:0cycv8c); CL(16:0/16:0/16:0/16:0); CL(16:0/16:0/16:0/16:1(9Z)); CL(16:0/16:0/16:0/17:0cycw7c); CL(16:0/16:0/16:0/18:1(9Z)); CL(16:0/16:0/16:0/19:0cycv8c); CL(16:0/16:0/16:1(9Z)/14:0); CL(16:0/16:0/16:1(9Z)/15:0cyclo); CL(16:0/16:0/16:1(9Z)/16:0); CL(16:0/16:0/16:1(9Z)/16:1(9Z)); CL(16:0/16:0/16:1(9Z)/17:0cycw7c); CL(16:0/16:0/16:1(9Z)/18:1(9Z)); CL(16:0/16:0/16:1(9Z)/19:0cycv8c); CL(16:0/16:0/17:0cycw7c/14:0); CL(16:0/16:0/17:0cycw7c/15:0cyclo); CL(16:0/16:0/17:0cycw7c/16:0); CL(16:0/16:0/17:0cycw7c/16:1(9Z)); CL(16:0/16:0/17:0cycw7c/17:0cycw7c); CL(16:0/16:0/17:0cycw7c/18:1(9Z)); CL(16:0/16:0/17:0cycw7c/19:0cycv8c); CL(16:0/16:0/18:1(9Z)/14:0); CL(16:0/16:0/18:1(9Z)/15:0cyclo); CL(16:0/16:0/18:1(9Z)/16:0); CL(16:0/16:0/18:1(9Z)/16:1(9Z)); CL(16:0/16:0/18:1(9Z)/17:0cycw7c); CL(16:0/16:0/18:1(9Z)/18:1(9Z)); CL(16:0/16:0/18:1(9Z)/19:0cycv8c); CL(16:0/16:0/19:0cycv8c/14:0); CL(16:0/16:0/19:0cycv8c/15:0cyclo); CL(16:0/16:0/19:0cycv8c/16:0); CL(16:0/16:0/19:0cycv8c/16:1(9Z)); CL(16:0/16:0/19:0cycv8c/17:0cycw7c); CL(16:0/16:0/19:0cycv8c/18:1(9Z)); CL(16:0/16:1(9Z)/14:0/14:0); CL(16:0/16:1(9Z)/14:0/16:1(9Z)); CL(16:0/16:1(9Z)/16:0/14:0); CL(16:0/16:1(9Z)/16:0/16:1(9Z)); CL(16:0/16:1(9Z)/16:0/17:0cycw7c); CL(16:0/16:1(9Z)/16:0/18:1(9Z)); CL(16:0/16:1(9Z)/16:0/19:0cycv8c); CL(16:0/16:1(9Z)/16:1(9Z)/14:0); CL(16:0/16:1(9Z)/16:1(9Z)/16:0); CL(16:0/16:1(9Z)/16:1(9Z)/16:1(9Z)); CL(16:0/16:1(9Z)/16:1(9Z)/17:0cycw7c); CL(16:0/16:1(9Z)/16:1(9Z)/18:1(9Z)); CL(16:0/16:1(9Z)/17:0cycw7c/16:0); CL(16:0/16:1(9Z)/17:0cycw7c/16:1(9Z)); CL(16:0/16:1(9Z)/17:0cycw7c/17:0cycw7c); CL(16:0/16:1(9Z)/18:1(9Z)/16:0); CL(16:0/16:1(9Z)/18:1(9Z)/16:1(9Z)); CL(16:0/16:1(9Z)/18:1(9Z)/18:1(9Z)); CL(16:0/16:1(9Z)/19:0cycv8c/16:0); CL(16:0/16:1(9Z)/19:0cycv8c/16:1(9Z)); CL(16:0/16:1(9Z)/19:0cycv8c/19:0cycv8c); CL(16:0/17:0cycw7c/14:0/16:0); CL(16:0/17:0cycw7c/14:0/17:0cycw7c); CL(16:0/17:0cycw7c/16:0/14:0); CL(16:0/17:0cycw7c/16:0/17:0cycw7c); CL(16:0/17:0cycw7c/16:1(9Z)/16:1(9Z)); CL(16:0/17:0cycw7c/16:1(9Z)/17:0cycw7c); CL(16:0/17:0cycw7c/17:0cycw7c/14:0); CL(16:0/17:0cycw7c/17:0cycw7c/16:1(9Z)); CL(16:0/17:0cycw7c/17:0cycw7c/17:0cycw7c); CL(16:0/17:0cycw7c/17:0cycw7c/18:1(9Z)); CL(16:0/17:0cycw7c/17:0cycw7c/19:0cycv8c); CL(16:0/17:0cycw7c/18:1(9Z)/17:0cycw7c); CL(16:0/17:0cycw7c/18:1(9Z)/18:1(9Z)); CL(16:0/17:0cycw7c/19:0cycv8c/17:0cycw7c); CL(16:0/17:0cycw7c/19:0cycv8c/19:0cycv8c); CL(16:0/18:1(9Z)/14:0/14:0); CL(16:0/18:1(9Z)/14:0/16:0); CL(16:0/18:1(9Z)/14:0/18:1(9Z)); CL(16:0/18:1(9Z)/16:0/14:0); CL(16:0/18:1(9Z)/16:0/17:0cycw7c); CL(16:0/18:1(9Z)/16:0/18:1(9Z)); CL(16:0/18:1(9Z)/16:0/19:0cycv8c); CL(16:0/18:1(9Z)/16:1(9Z)/16:1(9Z)); CL(16:0/18:1(9Z)/16:1(9Z)/18:1(9Z)); CL(16:0/18:1(9Z)/17:0cycw7c/16:0); CL(16:0/18:1(9Z)/17:0cycw7c/17:0cycw7c); CL(16:0/18:1(9Z)/17:0cycw7c/18:1(9Z)); CL(16:0/18:1(9Z)/18:1(9Z)/14:0); CL(16:0/18:1(9Z)/18:1(9Z)/16:0); CL(16:0/18:1(9Z)/18:1(9Z)/16:1(9Z)); CL(16:0/18:1(9Z)/18:1(9Z)/17:0cycw7c)